EC 1.14.18.1: tyrosinase (BRENDA) (part 2 of 21)
Reaction: 2 L-dopa + O2 = 2 dopaquinone + 2 H2O

Bernan, V.; Filpula, D.; Herber, W.; Bibb, M.; Katz, E. The nucleotide sequence of the tyrosinase gene from Streptomyces antibioticus and characterization of the gene product (1985), Gene, 37, 101-110.
Organisms: Streptomyces antibioticus
Source tissue: mycelium
Subunits: monomer (1 * 36000, SDS-PAGE); monomer (1 * 29500, SDS-PAGE)
Molecular weight: 29500 Da (gel filtration); 30610 Da (deduced from nucleotide sequence); 36000 Da (1 * 36000, SDS-PAGE)
Storage: 4°C, 1 mM phosphate buffer, pH 7.0
Cloning: overexpression in Streptomyces antibioticus
Purification: recombinant enzyme

Wissemann, K.W.; Montgomery, M.W. Purification of d'anjou pear (Pyrus communis L.) polyphenol oxidase (1985), Plant Physiol., 78, 256-262.
Organisms: Pyrus communis
Protein: d'anjou pear, 3 isoenzymes
Activators (+): Dimethylsulfoxide (5% DMSO, 180% activation)
Inhibitors (-): Dimethylsulfoxide
Specific activity: 68 µmol/min/mg (partially purified isoenzyme 3); 1030 µmol/min/mg (isoenzyme 2); 1480 µmol/min/mg (isoenzyme 1)
Storage: 4°C, 36 mM phosphate, 720 mM KCl, pH 7.0, 15 days, 25% loss of activity, remaining activity stable for 120 days, 50% inactivation by thawing after freezing at -40°C
Purification: isoenzymes 1 and 2, ammonium sulfate, phenyl-Sepharose, DEAE-cellulose, hydroxylapatite, isoenzyme 3, partially purified

Wittenberg, C.; Triplett, E.L. A detergent-activated tyrosinase from Xenopus laevis. II. Detergent activation and binding (1985), J. Biol. Chem., 260, 12542-12546.
Organisms: Streptomyces antibioticus, Xenopus laevis
Activators (+): sodium dodecylsulfate (0.6 mM, maximal activation) [Xenopus laevis]
Stability: maximal stabilization in the presence of 0.6 mM sodium dodecylsulfate [Xenopus laevis]

S¸derh§ll, K.; Carlberg, I.; Eriksson, T. Isolation and partial purification of prophenoloxidase from Daucus carota L. cell cultures (1985), Plant Physiol., 78, 730-733.
Organisms: Daucus carota, Xanthisma gracile, Nicotiana tabacum
Protein: tobacco [Nicotiana tabacum]
Substrates and products: 3,4,5-trihydroxybenzoic acid + O2 -> ? (trivial name gallic acid) [Daucus carota]; 4-methylcatechol + O2 -> 4-methyl-o-benzoquinone + H2O [Nicotiana tabacum, Daucus carota]; catechol + 1/2 O2 -> 1,2-benzoquinone + H2O [Daucus carota]; chlorogenic acid + O2 -> chlorogenoquinone + H2O [Daucus carota]; dopa + 1/2 O2 -> dopaquinone + H2O [Daucus carota]
Metals and ions: Ca2+ [Nicotiana tabacum, Xanthisma gracile]; Ca2+ (inactive enzyme is maximally activated by 10 mM Ca2+) [Daucus carota]; copper [Daucus carota]; Mn2+ (activation above 1 mM Mn2+) [Daucus carota]
Specific activity: 3314 units, 1 unit is the amount of enzyme causing an increase in absorbance at 490 nm of 0.001/min/ml [Daucus carota]
Localisation: soluble [Daucus carota]
Source tissue: cell culture [Daucus carota]
Purification: ammonium sulfate, DEAE-cellulose, partially purified [Nicotiana tabacum, Daucus carota, Xanthisma gracile]

Kahn, V.; Andrawis, A. Inhibition of mushroom tyrosinase by tropolone (1985), Phytochemistry, 24, 905-908.
Organisms: Mushroom
Substrates and products: DL-DOPA + O2 <=> dopaquinone + H2O
Activators (+): anionic detergents (activation)
Inhibitors (-): 2,4,6-cycloheptatriene-1-one (copper chelator, trivial name tropolone, mixed inhibition, 90% reversible by dialysis, approx. 70% recovery by addition of CuSO4); beta-(N-3-hydroxypyridone-4)-alpha-aminopropionic acid (0.1 mM, 50% inhibition; copper chelator, trivial name L-mimosine)
Ki: 0.015 mM for 2,4,6-cycloheptatriene-1-one
KM: 0.48 mM for DL-dopa
Source tissue: commercial preparation

Yoshimoto, T.; Yamamoto, K.; Tsuru, D. Extracellular tyrosinase from Streptomyces sp. KY-453: purification and some enzymatic properties (1985), J. Biochem., 97, 1747-1754.
Organisms: Streptomyces sp.
Protein: KY-453, isolated from soil
Substrates and products: dopa + 1/2 O2 -> dopaquinone + H2O; L-tyrosine + O2 + AH2 -> L-dopa + H2O + A; phenol + O2 + AH2 -> o-dihydroxybenzene + H2O + A; phenol + O2 + AH2 -> catechol + H2O + A; pyrogallol + O2 -> ?
Metals and ions: copper (1 gatom per mol)
Inhibitors (-): 5-hydroxy-2-(hydroxymethyl)-2H-pyran-4-one (trivial name kojic acid, 1 mM, complete inhibition of L-dopa oxidation, 94% inhibition of tyrosinase activity); diethyldithiocarbamate (1 mM, complete inhibition of L-dopa oxidation, 21% inhibition of tyrosinase activity); Hg2+ (inhibition of tyrosine hydroxylation)
Ki: 0.00034 mM for diethyldithiocarbamate (non-competitive vs. L-dopa); 0.0062 mM for diethyldithiocarbamate (non-competitive vs. L-tyrosine); 0.013 mM for 5-hydroxy-2-(hydroxymethyl)-2H-pyran-4-one (non-competitive vs. L-dopa); 0.057 mM for 5-hydroxy-2-(hydroxymethyl)-2H-pyran-4-one (non-competitive vs. L-tyrosine)
KM: 0.69 mM for phenol; 1.11 mM for pyrogallol; 3 mM for tyrosine; 4 mM for Dopa
kcat: 3.2 s-1 for phenol; 7.2 s-1 for L-tyrosine; 9.7 s-1 for pyrogallol; 118 s-1 for L-Dopa
Specific activity: 215 µmol/min/mg
Localisation: extracellular (less than 3% intracellular activity)
Subunits: monomer (1 * 29000-36000, SDS-PAGE)
Molecular weight: 29000-36000 Da (gel filtration, SDS-PAGE); 36000 Da (gel filtration)
pH optimum: 6.8 (with L-dopa)
Temperature optimum: 35 °C (with L-dopa)
pH stability: 6-9.5 (80% activity after 1 h incubation)
Purification: ammonium sulfate, CM-cellulose, Sephadex G-100

Smith, D.M.; Montgomery, M.W. Improved methods for the extraction of polyphenol oxidase from d'anjou pears (1985), Phytochemistry, 24, 901-904.
Organisms: Pyrus communis
pH optimum: 5.1
pH range: 3.7-7.7 (pH 3.7: 50% of maximal activity, pH 7.7: 50% of maximal activity)
pH stability: 3 (4°C, 24 h, more than 80% loss of activity); 4 (4°C, 24 h, stable); 6.5 (4°C, 24 h, unstable)
Storage: -40°C, enzyme extract, pH 5.0, over 3 months, no loss of activity

Anosike, E.O.; Ayaebene, A.O. Properties of polyphenol oxidase from tubers of the yam Dioscora bulbifera (1982), Phytochemistry, 21, 1889-1893.
Organisms: Dioscorea bulbifera
Protein: yam tubers
Substrates and products: catechol + 1/2 O2 -> 1,2-benzoquinone + H2O; pyrogallol + O2 -> ?
Inhibitors (-): 4-nitrophenol (competitive to catechol); 5-methyl-1,3-benzenediol (competitive to catechol); azide; Cinnamic acid; CN-; diethyldithiocarbamate; KCN; L-phenylalanine; NaN3; o-Nitrophenol (competitive to catechol); p-Cresol (competitive to catechol); Quinoline; resorcine (competitive to catechol); Thiourea
Ki: 0.04 mM for diethyldithiocarbamate (noncompetitive vs. catechol); 0.07 mM for Thiourea (mixed inhibition vs. catechol); 0.08 mM for diethyldithiocarbamate (noncompetitive vs. pyrogallol); 0.16 mM for KCN (noncompetitive vs. catechol); 0.17 mM for p-nitrophenol (competitive vs. catechol); 0.2 mM for KCN (noncompetitive vs. pyrogallol); 0.25 mM for p-nitrophenol (competitive vs. pyrogallol); 0.5 mM for Thiourea (noncompetitive vs. pyrogallol); 0.88 mM for p-Cresol (competitive vs. catechol); 0.9 mM for p-Cresol (uncompetitive vs. pyrogallol); 0.97 mM for orcinol (competitive vs. pyrogallol); 1.25 mM for NaN3 (noncompetitive vs. catechol); 1.4 mM for Cinnamic acid (noncompetitive vs. pyrogallol); 1.43 mM for orcinol (mixed inhibition vs. catechol); 1.8 mM for NaN3 (noncompetitive vs. pyrogallol); 2 mM for Cinnamic acid (noncompetitive vs. catechol); 4.25 mM for Quinoline (competitive vs. catechol); 4.33 mM for L-phenylalanine (noncompetitive vs. catechol); 4.7 mM for Quinoline (noncompetitive vs. pyrogallol); 6.4 mM for resorcinol (noncompetitive vs. pyrogallol); 7.9 mM for resorcinol (competitive vs. catechol); 28.6 mM for L-phenylalanine (uncompetitive vs. pyrogallol)
Source tissue: tuber
Subunits: tetramer (4 * 31000, SDS-PAGE)
Molecular weight: 31000 Da (4 * 31000, SDS-PAGE); 115000 Da (gel filtration)

Anosike, E.O.; Ayaebene, A.O. Purification and some properties of polyphenol oxidase from the yam tubers, Dioscorea bulbifera (1981), Phytochemistry, 20, 2625-2628.
Organisms: Dioscorea bulbifera
Substrates and products: catechol + 1/2 O2 -> 1,2-benzoquinone + H2O; DL-DOPA + O2 <=> dopaquinone + H2O; dopa + 1/2 O2 -> dopaquinone + H2O; L-tyrosine + O2 + AH2 -> L-dopa + H2O + A (no activity with tyrosine); p-cresol + O2 -> 4-methylpyrocatechol + H2O (no activity); pyrogallol + O2 -> ?
Inhibitors (-): 2-mercaptoethanol; azide; CN- (0.2 mM, 70% inhibition of catechol oxidation, 63% inhibition of pyrogallol oxidation, 50% inhibition of dopa oxidation); dithioerythritol (0.05 mM, 82% inhibition of catechol oxidation, 95% inhibition of pyrogallol oxidation and 62% inhibition of dopa oxidation); L-cysteine (0.5 mM, 61% inhibition of catechol oxidation); L-phenylalanine; Metabisulfite; p-Cresol; Thiourea (0.5 mM, 85% inhibition of catechol oxidation)
KM: 4.8 mM for DL-dopa; 6.3 mM for pyrogallol; 9.1 mM for catechol
Specific activity: 0.0088 units, 1 unit is defined as the amount of enzyme that causes a change in absorbance of 0.001/min
Source tissue: tuber
Molecular weight: 115000 Da (gel filtration)
pH optimum: 7
Temperature optimum: 40 °C
Thermal stability: 50 °C (inactivation above)
Storage: -20°C, acetone powder, long term storage

Ohkura, T.; Yamashita, K.; Mishima, Y.; Kobata, A. Purification of hamster melanoma tyrosinases and structural studies of their asparagine-linked sugar chains (1984), Arch. Biochem. Biophys., 235, 63-77.
Organisms: Mesocricetus auratus
Protein: tyrosinases A and B
Source tissue: melanoma cell
Post-translational modification: glycoprotein (tyrosinases A and B, approx. 4 asparagine-linked sugar chains, 25-34% of those are high-mannose types)
Subunits: x * 69000, SDS-PAGE
Molecular weight: 69000 Da (tyrosinase A and B, PAGE)
Purification: tyrosinase A and B

Wichers, H.J.; Peetsma, G.J.; Malingre, T.M.; Huizing, H.J. Purification and properties of a phenol oxidase derived from suspension cultures of Mucuna pruriens (1984), Planta, 162, 334-341.
Organisms: Mucuna pruriens
Substrates and products: adrenaline bitartrate + O2 -> ?; alpha-methyl-dopa + O2 -> alpha-methyldopaquinone + H2O; D-dopa + O2 <=> dopaquinone + H2O; dopa + 1/2 O2 -> dopaquinone + H2O (L-dopa); dopa + 1/2 O2 -> dopaquinone + H2O (D-dopa); dopamine + 1/2 O2 -> dopamine quinone + H2O; L-tyrosine + O2 + AH2 -> L-dopa + H2O + A; N-formyl-L-tyrosine + O2 -> ?; noradrenaline + O2 -> ?; tyramine + O2 -> 4-(2-aminoethyl)cyclohexa-3,5-diene-1,2-dione + H2O
Activators (+): ascorbate (activation of tyrosine hydroxylase activity)
Inhibitors (-): azide (1 mM, 60% inhibition of catecholase activity); diethyldithiocarbamate (0.05 mM, 97% inhibition of tyrosinase activity, 83% inhibition of catecholase activity); L-ascorbic acid
KM: 0.18 mM for tyramine; 1.09 mM for dopamine; 1.45 mM for Adrenaline bitartrate; 1.8 mM for L-tyrosine; 2 mM for 4-[(1R)-2-amino-1-hydroxyethyl]benzene-1,2-diol; 2.5 mM for alpha-Methyl-dopa; 5.55 mM for D-Dopa; 6.66 mM for L-Dopa; 8 mM for N-Formyl-L-tyrosine
Specific activity: 658 µmol/min/mg (L-dopa oxidation)
Source tissue: cell culture
Subunits: dimer (2 * 42000, SDS-PAGE)
Molecular weight: 42000 Da (2 * 42000, SDS-PAGE); 90000 Da (gel filtration)
pH optimum: 5.5-6.5 (catecholase activity); 7.5 (tyrosine hydroxylase)
Stability: tyrosine hydroxylation activity is inactivated faster than catecholase activity
Purification: ammonium sulfate, Celite chromatography, DEAE-Sepharose

Woolery, G.L.; Powers, L.; Winkler, M.; Solomon, E.I.; Lerch, K.; Spiro, T.G. Extended X-ray absorption fine structure study of the coupled binuclear copper active site of tyrosinase from Neurospora crassa (1984), Biochim. Biophys. Acta, 788, 155-161.
Organisms: Neurospora crassa
Reaction and mechanism: L-tyrosine + O2 = dopaquinone + H2O (proposed mechanism of hydroxylation and oxidation of phenols)
Metals and ions: copper (extended X-ray absorption fine structure, EXAFS, studies)

Yamamoto, H.; Brumbaugh, J.A. Purification and isoelectric heterogeneity of chicken tyrosinase (1984), Biochim. Biophys. Acta, 800, 282-290.
Organisms: Gallus gallus
Specific activity: 2.34 µmol/min/mg (tyrosine hydroxylation); 106 µmol/min/mg (L-dopa oxidation)
Source tissue: feather
Post-translational modification: glycoprotein
Subunits: monomer (1 * 66000, multiple isoforms, SDS-PAGE)
Molecular weight: 66000 Da (multiple isoforms, PAGE)

Hsu, A.F.; Kalan, E.B.; Bills, D.D. Partial purification and characterization of the soluble polyphenol oxidases from suspension cultures of Papaver somniferum (1984), Plant Sci. Lett., 34, 315-322.
Organisms: Papaver somniferum
Protein: opium, isoenzymes A and B
Substrates and products: catechol + 1/2 O2 -> 1,2-benzoquinone + H2O; L-tyrosine + O2 + AH2 -> L-dopa + H2O + A (no activity with tyrosine); p-cresol + O2 -> 4-methylpyrocatechol + H2O (no activity)
Inhibitors (-): CN- (1 mM, 59% inhibition of isoenzyme a, 83% inhibition of isoenzyme B); diethyldithiocarbamate (1 mM, 34% inhibition of isoenzyme A, 95% inhibition of isoenzyme B); L-ascorbic acid
KM: 5 mM for catechol; 5 mM for catechol (isoenzymes A and B)
Specific activity: isoenzyme A: 92.0 units, isoenzyme B: 97 units, 1 unit is defined as absorbance change of 0.001 at 430 nm per min
Purification: isoenzymes A and B, ammonium sulfate, CM-cellulose, Sephacryl S-200

Manjon, A.; Ferragut, J.A.; Garcia-Borron, J.C.; Iborra, J.L. Conformational studies of soluble and immobilized frog epidermis tyrosinase by fluorescence (1984), Appl. Biochem. Biotechnol., 9, 173-185.
Organisms: Rana esculenta ridibunda
Protein: frog
Activators (+): it is suggested that the activation of the proenzyme is accompanied by a conformational change in which the tryptophyl residues move to the active site
Source tissue: epidermis
Post-translational modification: proteolytic modification (it is suggested that the activation of the proenzyme is accompanied by a conformational change in which the tryptophyl residues move to the active site)

Tremolieres, M.; Bieth, J.G. Isolation and characterization of the polyphenoloxidase from senescent leaves of black poplar (1984), Phytochemistry, 23, 501-505.
Organisms: Populus nigra
Protein: black poplar
Substrates and products: 2 hydroquinone + O2 -> 2 quinone + 2 H2O; 4-methylcatechol + O2 -> 4-methyl-o-benzoquinone + H2O; caffeic acid + 1/2 O2 -> caffeoyl quinone + H2O; catechol + 1/2 O2 -> 1,2-benzoquinone + H2O; L-tyrosine + O2 + AH2 -> L-dopa + H2O + A (no activity with tyrosine); p-coumaric acid + O2 + AH2 -> caffeic acid + H2O + A
Metals and ions: Co2+ (50 mM, 360% activation); copper (activation at low concentrations, inhibition above 5 mM); Mn2+ (activation); Ni2+ (50 mM, 20% activation)
Activators (+): ferulic acid (activation); gallic acid (activation); phosphate (increase of activity)
Inhibitors (-): 1,10-phenanthroline (1 mM, inactivation, half-life: 30 min); 2,5-dihydroxybenzoic acid; 2-hydroxybenzoic acid; 3,4-dihydroxybenzoic acid; 3-hydroxycinnamic acid; 4-hydroxybenzoic acid; 4-hydroxycinnamic acid; CN- (0.6 mM, 50% inhibition); Cu2+ (inhibition at concentrations higher than 5 mM); ferulic acid; gallic acid; hydroquinone
Ki: 0.09 mM for hydroquinone; 0.24 mM for 4-hydroxycinnamic acid; 0.35 mM for 2,5-dihydroxybenzoic acid; 1.75 mM for 2-hydroxybenzoic acid; 2 mM for 4-hydroxybenzoic acid; 2.5 mM for 3-hydroxycinnamic acid; 4.3 mM for 3,4-dihydroxybenzoic acid
KM: 5 mM for catechol; 5 mM for 4-methylcatechol
Source tissue: leaf
Subunits: monomer (1 * 60000, SDS-PAGE)
Molecular weight: 60000 Da (PAGE)
pH optimum: 5.5 (phenol oxidase activity); 7.5 (o-diphenolase)
Purification: ammonium sulfate, Sephadex G-75, DEAE-cellulose

Interesse, F.S.; Ruggiero, P.; D'Avella, G.; Lamparelli, F. Characterization of wheat o-diphenolase isoenzyme (1983), Phytochemistry, 22, 1885-1889.
Organisms: Triticum aestivum
Protein: wheat
Substrates and products: 4-methylcatechol + O2 -> 4-methyl-o-benzoquinone + H2O
Metals and ions: copper (0.2% total copper content, probably 1 copper atom per subunit)
Inhibitors (-): diethyldithiocarbamate (0.072 mM, 50% inhibition); Metabisulfite; Polyvinylpyrrolidone (1.1%, 50% inhibition); potassium metabisulfite (0.092 mM, 50% inhibition)
KM: 5.13 mM for 4-methylcatechol
Subunits: tetramer (3 * 30000 + 1 * 23500, SDS-PAGE)
Molecular weight: 23500 Da (3 * 30000 + 1 * 23500, SDS-PAGE); 30000 Da (3 * 30000 + 1 * 23500, SDS-PAGE); 115000 Da (gel filtration)

Goodenough, P.W.; Kessell, S.; Lea, A.G.H.; Loeffler, T. Mono- and diphenolase activity from fruit of Malus pumila (1983), Phytochemistry, 22, 359-363.
Organisms: Malus sp.
Substrates and products: 3-hydroxyphloridzin + O2 -> ?; 4-methylcatechol + O2 -> 4-methyl-o-benzoquinone + H2O; caffeic acid + 1/2 O2 -> caffeoyl quinone + H2O; catechin + O2 <=> catechin-O-quinone + H2O; chlorogenic acid + O2 -> chlorogenoquinone + H2O; D-catechin + O2 -> ?; epicatechin + O2 -> ?; L-DOPA + O2 <=> dopaquinone + H2O; L-epicatechin + O2 -> ?; p-coumaric acid + O2 + AH2 -> caffeic acid + H2O + A; phloridzin + O2 -> ?
Activators (+): L-Dopa (and analogs, activation)
Inhibitors (-): O2 (at concentrations above 30%)
KM: 4.3% O2; 0.2 mM for caffeic acid; 0.2 mM for 3-hydroxyphloridzin; 2.7 mM for L-Dopa; 3.2 mM for 4-methylcatechol; 4 mM for p-coumaric acid; 4.7 mM for catechin; 5.7 mM for epicatechin; 5.9 mM for chlorogenic acid
Source tissue: fruit
Subunits: x * 26000, SDS-PAGE
Molecular weight: 26000 Da (x * 26000, SDS-PAGE)
pH optimum: 4.5 (minimal activity at pH 5.5)
pH range: 5.5 (no activity below)
pH stability: 3.5-4.5 (optimal stability at pH 4.5, less stable above pH 6.0); 6 (4 days at 2°C, 70% inactivation)

Ikediobi, C.O.; Obasuyi, H.N. Purification and some properties of o-diphenolase from white yam tubers (1982), Phytochemistry, 21, 2815-2820.
Organisms: Dioscorea cayenensis subsp. rotundata
Protein: white yam from Nigeria
Substrates and products: catechol + 1/2 O2 -> 1,2-benzoquinone + H2O; chlorogenic acid + O2 -> chlorogenoquinone + H2O; dopa + 1/2 O2 -> dopaquinone + H2O; pyrogallol + O2 -> ?
Metals and ions: copper (4 gatom per mol); copper (0.22% copper, probably 4 copper atoms per enzyme molecule)
Inhibitors (-): 2-mercaptoethanol (1 mM, complete inhibition); CN- (1 mM, 96% inhibition); diethyldithiocarbamate (1 mM, complete inhibition); DL-dithiothreitol (1 mM, complete inhibition); iodobenzoic acid (1 mM, 78% inhibition); L-ascorbic acid (1 mM, complete inhibition of purified enzyme, 20% inhibition of crude enzyme); L-cysteine (1 mM, complete inhibition); Metabisulfite (1 mM, complete inhibition); N3-
Ki: 0.1 mM for L-cysteine; 0.2 mM for CN-; 0.5 mM for 2-mercaptoethanol; 1.8 mM for N3-
KM: 13 mM for catechol
Specific activity: 9900 units, 1 unit is defined as the amount of enzyme that causes a change in absorbance of 0.001/min
Source tissue: tuber
Molecular weight: 107000 Da (gel filtration)
pH optimum: 6.8
Temperature optimum: 25 °C
Thermal stability: 60 °C (5 min, stable)
Storage: 4°C, 2 weeks, 10% loss of activity
Purification: ammonium sulfate, DEAE-Sephadex, Sephadex G-20, DEAE-Sephadex

Vijayan, E.; Husain, I.; Ramaiah, A.; Madan, N.C. Purification of human skin tyrosinase and its protein inhibitor: properties of the enzyme and the mechanism of inhibition by protein (1982), Arch. Biochem. Biophys., 217, 738-747.
Organisms: Homo sapiens
Inhibitors (-): Inhibitor protein from human skin; tyrosinase activity is inhibited by an unknown epidermal protein
Specific activity: 0.228 µmol/min/mg (tyrosine hydroxylation)
Source tissue: skin
Storage: -20°C, 0.02% bovine serum albumine, no loss of activity

Lerch, K.; Longoni, C.; Jordi, E. Primary structure of tyrosinase from Neurospora crassa. I. Purification and amino acid sequence of the cyanogen bromide fragments (1982), J. Biol. Chem., 257, 6408-6413.
Organisms: Neurospora crassa
Subunits: monomer
Molecular weight: 46000

Lerch, K. Primary structure of tyrosinase from Neurospora crassa. II. Complete amino acid sequence and chemical structure of a tripeptide containing an unusual thioether (1982), J. Biol. Chem., 257, 6414-6419.
Organisms: Neurospora crassa
Metals and ions: copper (2 gatom per mol)
Subunits: monomer (1 * 46000, deduced from amino acid sequence)
Molecular weight: 46000 Da (deduced from amino acid sequence)

Crameri, R.; Ettlinger, L.; H. tter, R.; Lerch, K.; Suter, M.A.; Vetterli, J.A. Secretion of tyrosinase in Streptomyces glaucescens (1982), J. Gen. Microbiol., 128, 371-379.
Organisms: Streptomyces glaucescens
Protein: intra- and extracellular enzymes are identical
Substrates and products: dopa + 1/2 O2 -> dopaquinone + H2O
Metals and ions: copper (0.21% copper, intra- and extracellular enzyme)
Localisation: extracellular
Post-translational modification: no glycoprotein
Subunits: x * 29000, intra- and extracellular enzyme, SDS-PAGE
Molecular weight: 29000 Da (x * 29000, intra- and extracellular enzyme, SDS-PAGE)

Sharma, R.C.; Ali, R. Hydrodynamic properties of mushroom tyrosinase (1981), Phytochemistry, 20, 399-401.
Organisms: Mushroom
Source tissue: commercial preparation
Molecular weight: 122500 Da (gel filtration)

Yonekura, M.; Shimoda, T.; Funatsu, M. Reinvestigation of purification of phenoloxidase from larvae of housefly (1981), Agric. Biol. Chem., 45, 101-104.
Organisms: Musca domestica
Source tissue: larva
Storage: 4°C, saturated ammonium sulfate solution

Sharma, R.C.; Ali, R. Isolation and characterization of catechol oxidase from Solanum melongena (1980), Phytochemistry, 19, 1597-1600.
Organisms: Solanum melongena
Protein: eggplant
Substrates and products: catechol + 1/2 O2 -> 1,2-benzoquinone + H2O; dopa + 1/2 O2 -> dopaquinone + H2O
Inhibitors (-): 2,3-dimercapto-1-propanol (2 mM, 93% inhibition); 2-mercaptoethanol (2 mM, 93% inhibition); L-ascorbic acid (2 mM, 78% inhibition); L-cysteine (2 mM, 95% inhibition)
KM: 0.7 mM for catechol; 6.25 mM for Dopa
Specific activity: 336 µmol/min/mg
Localisation: particle-bound; soluble
Source tissue: fruit
pH optimum: 6.5 (substrate catechol, 2 pH-maxima at 6.5 and 7.5); 6.5 (substrate dopa, 2 pH-maxima at pH 6.5 and pH 7.9); 7.5 (substrate catechol, 2 pH-maxima at 6.5 and 7.5); 7.9 (substrate dopa, 2 pH-maxima at pH 6.5 and pH 7.9)
pH range: 5-9 (pH 5.0: about 60% of maximal activity, pH 9.0: about 40% of maximal activity, dopa as substrate); 5-8 (pH 5.0: about 55% of maximal activity, pH 9.0: about 15% of maximal activity, catechol as substrate)
Storage: 0°C, presence of SDS protects against decomposition
Purification: ammonium sulfate, Sephadex G-200

Himmelwright, R.S.; Eickman, N.C.; LuBien, C.D.; Lerch, K.; Solomon, E.I. Chemical and spectroscopic studies of the binuclear copper active site of Neurospora tyrosinase: comparison to hemocyanins (1980), J. Am. Chem. Soc., 102, 7339-7344.
Organisms: Neurospora crassa
Reaction and mechanism: L-tyrosine + O2 = dopaquinone + H2O proposed interaction of the oxy site effective structure with monophenolic and diphenolic substrates
Metals and ions: copper chemical and spectroscopic studies of binuclear copper site

Kahn, V.; Pomerantz, S.H. Monophenolase activity of avocado polyphenol oxidase (1980), Phytochemistry, 19, 379-385.
Organisms: Persea americana
Protein: avocado
Substrates and products: 4-methylcatechol + O2 -> 4-methyl-o-benzoquinone + H2O; D-tyrosine + O2 <=> ?; dopa + 1/2 O2 -> dopaquinone + H2O; dopamine + 1/2 O2 -> dopamine quinone + H2O; L-tyrosine + O2 <=> L-DOPA + H2O; p-cresol + O2 -> 4-methylpyrocatechol + H2O; tyramine + O2 <=> dopamine + H2O
Inhibitors (-): diethyldithiocarbamate (0.166 mM, 90% inhibition)
KM: 0.25 mM for dopamine; 0.55 mM for tyramine; 0.65 mM for p-Cresol; 0.9 mM for 4-methylcatechol; 2 mM for L-tyrosine; 2 mM for D-tyrosine; 6 mM for L-Dopa
Specific activity: 0.019 µmol/min/mg (partially purified enzyme, tyrosine hydroxylation)
Source tissue: fruit

Wissemann, K.W.; Lee, C.Y. Purification of grape polyphenoloxidase with hydrophobic chromatography (1980), J. Chromatogr., 192, 232-235.
Organisms: Vitis vinifera
Specific activity: 35263 units, 1 unit is defined as absorbance change of 0.001 at 430 nm per min
Source tissue: fruit
Purification: Phenyl Sepharose

Yamaura, I.; Yonekura, M.; Katsura, Y.; Ishiguro, M.; Funatsu, M. Purification and some physico-chemical properties of phenoloxidase from the larvae of housefly (1980), Agric. Biol. Chem., 44, 55-59.
Organisms: Musca domestica
Source tissue: larva
Molecular weight: 31000 Da (disc PAGE); 34000 Da (sedimentation analysis)
Storage: 4°C, saturated ammonium sulfate solution
Purification: hydroxylapatite, Sephadex G-200

Menon, I.A.; Haberman, H.F. Activation of tyrosinase in microsomes and melanosomes from B16 and Harding-Passey melanomas (1970), Arch. Biochem. Biophys., 137, 231-242.
Organisms: Mus musculus
Activators (+): anionic detergents activation; organic solvents activation

Yamamoto, H.; Takeuchi, S.; Kudo, T.; Makino, K.; Nakata, A.; Shinoda, T.; Takeuchi, T. Cloning and sequencing of mouse tyrosinase cDNA (1987), Jpn. J. Genet., 62, 271-274.
Organisms: Mus musculus
Source tissue: melanoma cell

Chaplin, M.F. Preparation and properties of an o-diphenol:O2 oxidoreductase from cocoa husk (1978), Phytochemistry, 17, 1897-1899.
Organisms: Theobroma cacao
Protein: cacao
Substrates and products: 3-methylcatechol + O2 -> 3-methyl-o-benzoquinone + H2O; 4-methylcatechol + O2 <=> 4-methyl-1,2-benzoquinone + H2O; catechin + O2 <=> catechin-O-quinone + H2O; catechol + 1/2 O2 -> 1,2-benzoquinone + H2O; D-catechin + O2 -> ?; epicatechin + O2 -> ?; L-adrenaline + O2 -> ?; L-alpha-methyldopa + O2 <=> L-alpha-methyldopaquinone + H2O; L-epicatechin + O2 -> ?; pyrogallol + O2 -> ?; quinol + O2 -> quinone + H2O
Inhibitors (-): L-cysteine; product inhibition of o-quinones; quinol
Ki: 0.016 mM for quinol; 0.025 mM for L-cysteine
KM: 1.7 mM for pyrogallol; 1.7 mM for epicatechin; 2.1 mM for catechin; 2.5 mM for 4-methylcatechol; 2.5 mM for L-alpha-methyldopa; 13.7 mM for L-adrenaline; 20 mM for 3-methylcatechol; 79 mM for quinol
Source tissue: husk

Signoret, A.; Crouzet, J. Activites polyphenoloxydasique et peroxydasique du fruit de la tomate (Lycopersicum esculentum) purification et quelques proprietes (1978), Agric. Biol. Chem., 42, 1871-1877.
Organisms: Solanum lycopersicum
Source tissue: fruit
Molecular weight: 45000 Da (gel filtration)
pH optimum: 6.6
pH range: 6-7.8 (pH 6: about 25% of maximal activity, pH 7.8: about 35% of maximal activity)
Purification: ammonium sulfate, DEAE-cellulose, Sephadex G 100

Nishioka, K. Particulate tyrosinase of human malignant melanoma. Solubilization, purification following trypsin treatment, and characterization (1978), Eur. J. Biochem., 85, 137-146.
Organisms: Homo sapiens
Metals and ions: copper 2 gatom per mol
Localisation: membrane
Source tissue: melanoma cell
Post-translational modification: glycoprotein trypsin cleaved enzyme, carbohydrate content approx. 13%
Subunits: x * 66700, trypsin cleaved enzyme, SDS-PAGE
Molecular weight: 66700 x * 66700, trypsin cleaved enzyme, SDS-PAGE
Purification: ammonium sulfate, DEAE-cellulose, Sephadex G150, trypsin digestion, Sephadex G-150, DEAE-cellulose, partial purification

Hearing, V.J.; Ekel, T.M.; Montague, P.M.; Hearing, E.D.; Nicholson, J.M. Mammalian tyrosinase: isolation by a simple new procedure and characterization of its steric requirements for cofactor activity (1978), Arch. Biochem. Biophys., 185, 407-418.
Organisms: Mus musculus
Substrates and products: 2,4,5-trihydroxyphenethylamine + O2 -> ?; 3,4,5-trihydroxyphenethylamine + O2 <=> ?; 3,4,6-trihydroxyphenylalanine + O2 -> ?; 3,4-dihydroxyphenethylamine + O2 -> ?; 3,4-dihydroxyphenylalanine methyl ester + O2 -> ?; 3,4-dihydroxyphenylethanol + O2 <=> 2-(3,4-dioxocyclohexa-1,5-dien-1-yl)ethanol + H2O; 3,4-dihydroxyphenylglycol + O2 <=> 2-(3,4-dioxocyclohexa-1,5-dien-1-yl)glycol + H2O; 3,4-dihydroxyphenylserine + O2 -> ?; 3-(3,4-dihydroxyphenyl)-2-methylalanine + O2 -> ?; D-dopa + O2 <=> dopaquinone + H2O; DL-DOPA + O2 <=> dopaquinone + H2O; N-acetyl-3,4-dihydroxyphenethylamine + O2 -> ?; N-methyl-3,4-dihydroxyphenethylamine + O2 -> ?
Activators (+): L-Dopa (and analogs, activation)
KM: 0.014 mM for N-acetyl-3,4-dihydroxyphenethylamine; 0.016 mM for L-Dopa; 0.02 mM for 3,4-dihydroxyphenylethanol; 0.022 mM for DL-dopa; 0.024 mM for N-methyl-3,4-dihydroxyphenethylamine; 0.026 mM for D-Dopa; 0.046 mM for 3,4-dihydroxyphenylalanine methyl ester; 0.047 mM for 3,4-Dihydroxyphenethylamine; 0.094 mM for 3,4,5-trihydroxyphenethylamine; 0.102 mM for 2,4,5-trihydroxyphenethylamine; 0.145 mM for 3,4-dihydroxyphenylserine; 0.194 mM for 3-(3,4-Dihydroxyphenyl)-2-methylalanine; 0.23 mM for 3,4-dihydroxyphenylglycol; 0.305 mM for 3,4,6-trihydroxyphenylalanine
kcat: 0.0117 s-1 for tyrosine (enzyme from malignant melanocytes); 0.0217 s-1 for tyrosine (enzyme from normal melanocytes)
Specific activity: 0.032 µmol/min/mg
Source tissue: melanoma cell
Purification: preparative PAGE

Ben-Shalom, N.; Kahn, V.; Harel, E.; Mayer, A.M. Catechol oxidase from green olives: properties and partial purification (1977), Phytochemistry, 16, 1153-1158.
Organisms: Olea europaea
Protein: green olive
Substrates and products: 4-methylcatechol + O2 -> 4-methyl-o-benzoquinone + H2O; catechol + 1/2 O2 -> 1,2-benzoquinone + H2O; chlorogenic acid + O2 -> chlorogenoquinone + H2O; D-catechin + O2 -> ?; dopamine + 1/2 O2 -> dopamine quinone + H2O; protocatechuic acid + O2 -> ?
Inhibitors (-): 2-mercaptoethanol (0.029 mM, 50% inhibition); 8-hydroxyquinoline (1.3 mM, 50% inhibition); benzoic acid (0.2 mM, 50% inhibition); citrate; Cl- (6 mM, 50% inhibition at pH 4.5, 34 mM, 50% inhibition at pH 5); diethyldithiocarbamate (0.0051 mM, 50% inhibition); Salicylaldoxime (0.43 mM, 50% inhibition); Sodium bisulfite (0.062 mM, 50% inhibition); Thiourea (0.8 mM, 50% inhibition)
Ki: 0.2 mM for benzoic acid
KM: 3.3 mM for 4-methylcatechol; 5 mM for chlorogenic acid; 8.3 mM for catechol
Specific activity: 0.281 units, 1 unit is defined as 0.0024 ml O2/min
Source tissue: fruit
Molecular weight: 42000 Da (gel filtration)
pH optimum: 4.5
pH range: 3.5-6 (about 40% of maximal activity at pH 3.4 and pH 6.0, catechol oxidase in Na-acetate buffer)
Thermal stability: 70 °C (half-life 15 min); 75 °C (half-life 19 min)
Purification: ammonium sulfate, Sephadex G-100, DEAE cellulose, partially purified

R§ih§, M.; Sundman, V. Characterization of lignosulfonate-induced phenol oxidase a in the atypical white-rot fungus Polyporus dichrous (1975), Arch. Microbiol., 105, 73-76.
Organisms: Vitreoporus dichrous
pH optimum: 5.5
Thermal stability: 60 °C (half-life: 12 min)

Padron, M.P.; Lozano, J.A.; Gonzales, A.G. Properties of o-diphenol:O2 oxidoreductase from Musa cavendishii (1975), Phytochemistry, 14, 1959-1963.
Organisms: Musa cavendishii
Protein: banana
Source tissue: fruit (main activity in pulp and peel)
Molecular weight: 12000-60000 Da (gel filtration, multiple forms)
Thermal stability: 42 °C (1 h, 8% loss of activity)

Pau, R.N.; Eagles, P.A.M. The isolation of an o-diphenal oxidase from third-instar larvae of the blowfly Calliphora erythrocephala (1975), Biochem. J., 149, 707-712.
Organisms: Calliphora vicina
Protein: blowfly
Specific activity: 143 µmol/min/mg
Source tissue: larva
Subunits: x * 75000, heating to 100°C, SDS-PAGE
Molecular weight: 75000 Da (x * 75000, heating to 100°C, SDS-PAGE)
Purification: zonal centrifugation on a sucruse gradient in the presence of SDS

Mikkelsen, R.B.; Triplett, E.L. Tyrosinases in Rana pipiens. Purification and physical properties (1975), J. Biol. Chem., 250, 638-643.
Organisms: Lithobates pipiens
Protein: frog, 2 probably identical enzymes
Activators (+): Photoactivation
Specific activity: 17.3 µmol/min/mg (isoenzyme 2, tyrosine hydroxylation); 17.5 µmol/min/mg (isoenzyme 1, tyrosine hydroxylation); 69.5 µmol/min/mg (isoenzyme 2, dopa oxidation); 72 µmol/min/mg (isoenzyme 1, dopa oxidation)
Source tissue: skin
Subunits: x * 32000, calculated from amino acid analysis; x * 30000, isoenzyme 1 and 2, high speed sedimentation equilibrium in presence of SDS; x * 33000, isoenzyme 1 and 2, SDS-PAGE
Molecular weight: 30000 Da (x * 30000, isoenzyme 1 and 2, high speed sedimentation equilibrium in presence of SDS); 32000 Da (x * 32000, calculated from amino acid analysis); 33000 Da (x * 33000, isoenzyme 1 and 2, SDS-PAGE)
Stability: trypsin causes no inactivation
Purification: 2 probably identical isozymes, ammonium sulfate, DEAE-cellulose, CM-sephadex, Bio-gel P300